MNXR148570: 3alpha-hydroxy-5beta-cholanate:NAD+ oxidoreductase

Reaction: NADH (MNXM10) + H(+) (MNXM1) + 3-oxo-5beta-cholan-24-oate (MNXM734585) = lithocholate (MNXM741060) + NAD(+) (MNXM8)
Mass and charge balanced.
EC numbers: 1.1.1.213 (3alpha-hydroxysteroid dehydrogenase (Re-specific)); 1.1.1.52 (3alpha-hydroxycholanate dehydrogenase (NAD(+)))

The same reaction in each source database:
- KEGG R04139 (3alpha-hydroxy-5beta-cholanate:NAD+ oxidoreductase): Lithocholic acid + NAD+ <=> 3-Oxo-5beta-cholanate + NADH + H+
- MetaCyc 1.1.1.52-RXN: lithocholate + NAD+ <=> 3-dehydrolithocholate + NADH + H+
- Rhea 19585: lithocholate + NAD(+) = 3-oxo-5beta-cholan-24-oate + NADH + H(+)
- SABIO-RK 3860: NAD+ + 3alpha-Hydroxy-5beta-cholanate = NADH + H+ + 3-Oxo-5beta-cholanate
- ModelSEED rxn02890 (3alpha-Hydroxy-5beta-cholanate:NAD+ oxidoreductase; 3alpha-hydroxy-5beta-cholanate:NAD+ oxidoreductase; 3alpha-hydroxycholanate dehydrogenase; R04139; alpha-hydroxy-cholanate dehydrogenase): NAD + Lithocholate = NADH + H+ + 3-Oxo-5beta-cholanate
